iEK1008: Polyprenyl Metabolism
Organism: Mycobacterium tuberculosis H37Rv
18 reactions and 15 genes.

- Glyceraldehyde 3-phosphate + H+ + Pyruvate → CO2 + 1-deoxy-D-xylulose 5-phosphate in the cytosol. 1-deoxy-D-xylulose 5-phosphate synthase (EC 2.2.1.7), encoded by dxs2 or dxs1. Rhea 12605, 12607; KEGG R05636; MetaNetX MNXR97831.
- 1-deoxy-D-xylulose 5-phosphate + H+ + Nicotinamide adenine dinucleotide phosphate - reduced → 2-C-methyl-D-erythritol 4-phosphate + Nicotinamide adenine dinucleotide phosphate in the cytosol. 1-deoxy-D-xylulose reductoisomerase (EC 1.1.1.267), encoded by dxr. Rhea 13720, 13717; KEGG R05688; MetaNetX MNXR97830.
- 2-C-methyl-D-erythritol 4-phosphate + CTP + H+ → 4-(cytidine 5'-diphospho)-2-C-methyl-D-erythritol + Diphosphate in the cytosol. 2-C-methyl-D-erythritol 4-phosphate cytidylyltransferase (EC 2.7.7.60), encoded by ispD. Rhea 13430, 13429; KEGG R05633; MetaNetX MNXR96807.
- 4-(cytidine 5'-diphospho)-2-C-methyl-D-erythritol + ATP → 2-phospho-4-(cytidine 5'-diphospho)-2-C-methyl-D-erythritol + ADP + H+ in the cytosol. 4-(cytidine 5'-diphospho)-2-C-methyl-D-erythritol kinase (EC 2.7.1.148), encoded by ispE. Rhea 18437, 18440; KEGG R05634; MetaNetX MNXR96558.
- 2-phospho-4-(cytidine 5'-diphospho)-2-C-methyl-D-erythritol → 2-C-methyl-D-erythritol 2,4-cyclodiphosphate + CMP in the cytosol. 2-C-methyl-D-erythritol 2,4-cyclodiphosphate synthase (EC 4.6.1.12), encoded by ispF. Rhea 23864, 23867; KEGG R05637; MetaNetX MNXR101424.
- 2-C-methyl-D-erythritol 2,4-cyclodiphosphate + H+ → 1-hydroxy-2-methyl-2-(E)-butenyl 4-diphosphate + H2O in the cytosol. 2C-methyl-D-erythritol 2,4 cyclodiphosphate dehydratase, no gene assigned. MetaNetX MNXR101447.
- 1-hydroxy-2-methyl-2-(E)-butenyl 4-diphosphate + H+ + Nicotinamide adenine dinucleotide - reduced → H2O + Isopentenyl diphosphate + Nicotinamide adenine dinucleotide in the cytosol. 1-hydroxy-2-methyl-2-(E)-butenyl 4-diphosphate reductase (ipdp) (EC 1.17.1.2), encoded by Rv3382c. MetaNetX MNXR100874.
- Farnesyl diphosphate + 7 Isopentenyl diphosphate → (E,E,E,E,E,E,E,Z,Z) Decaprenyl diphosphate + 7 Diphosphate in the cytosol. DCPDPS, no gene assigned. MetaNetX MNXR97190.
- (E,E,E,E,E,E,E,Z,Z) Decaprenyl diphosphate + H2O → (E,E,E,E,E,E,E,Z,Z) decaprenyl phosphate + H+ + Phosphate in the cytosol. Decaprenyl-diphosphatase, encoded by Rv2136c. MetaNetX MNXR97187.
- (E,E,E,E,E,E,E,Z,Z) Decaprenyl diphosphate + Isopentenyl diphosphate → Diphosphate + Undecaprenyl diphosphate in the cytosol. UDPDPS2, encoded by Rv2361c. MetaNetX MNXR105053.
- Farnesyl diphosphate + 7 Isopentenyl diphosphate → All trans Decaprenyl diphosphate + 7 Diphosphate in the cytosol. Decaprenyl synthase (EC 2.5.1.91), no gene assigned. Rhea 27803, 27805; KEGG R09249; MetaNetX MNXR97778.
- All trans Decaprenyl diphosphate + Isopentenyl diphosphate → Diphosphate + Undecaprenyl diphosphate in the cytosol. Undecaprenyl-diphosphate synthase, encoded by Rv2361c. MetaNetX MNXR105052.
- Geranyl diphosphate + Isopentenyl diphosphate → Farnesyl diphosphate + Diphosphate in the cytosol. Geranyltranstransferase (EC 2.5.1.10), encoded by Rv1086. Rhea 19361, 19364; KEGG R02003; MetaNetX MNXR99634.
- Farnesyl diphosphate + Isopentenyl diphosphate → Geranylgeranyl diphosphate + Diphosphate in the cytosol. Farnesyltranstransferase (EC 2.5.1.29), encoded by idsA1 or idsA2. Rhea 17656, 17653; KEGG R02061; MetaNetX MNXR99650.
- Geranylgeranyl diphosphate + 7 Isopentenyl diphosphate → 7 Diphosphate + Undecaprenyl diphosphate in the cytosol. IPDPUDCT, encoded by Rv2361c.
- Isopentenyl diphosphate ⇌ Dimethylallyl diphosphate in the cytosol. Isopentenyl-diphosphate D-isomerase (EC 5.3.3.2), encoded by idi. Rhea 23286, 23287; KEGG R01123; MetaNetX MNXR100796.
- 2-C-methyl-D-erythritol 2,4-cyclodiphosphate + 2 Reduced ferredoxin → 2 Oxidized ferredoxin + H2O + Hmbpp c in the cytosol. HMEDS, encoded by gcpE.
- 2 H+ + Hmbpp c + Nicotinamide adenine dinucleotide - reduced → H2O + Isopentenyl diphosphate + Nicotinamide adenine dinucleotide in the cytosol. HMEDR, encoded by lytB2 or Rv3382c.

Genes: Rv2136c, ispE, dxr, dxs2, dxs1, Rv1086, idi, Rv3382c, ispF, ispD, Rv2361c, gcpE, lytB2, idsA1, idsA2